calcitriol + 2 reduced [adrenodoxin] + O2 + 2 H(+) = 1alpha,23S,25-trihydroxycholecalciferol + 2 oxidized [adrenodoxin] + H2O
Rhea reaction RHEA:49192

Left side:
- calcitriol: CHEBI:17823; formula C27H44O3, charge 0; SMILES C=C1/C(=C\C=C2/CCC[C@]3(C)[C@@H]([C@H](C)CCCC(C)(C)O)CC[C@@H]23)C[C@@H](O)C[C@@H]1O
- O2 [dioxygen]: CHEBI:15379; formula O2, charge 0; SMILES O=O
- 2 x reduced [adrenodoxin]: GENERIC:9998; reactive part [2Fe-2S](1+) (CHEBI:33738)
- 2 x H(+) [hydron]: CHEBI:15378; formula H, charge 1; SMILES [H+]
Right side:
- 1alpha,23S,25-trihydroxycholecalciferol [1α,23(S),25-trihydroxyvitamin D3]: CHEBI:90970; formula C27H44O4, charge 0; SMILES C=C1/C(=C\C=C2/CCC[C@]3(C)[C@@H]([C@H](C)C[C@H](O)CC(C)(C)O)CC[C@@H]23)C[C@@H](O)C[C@@H]1O
- H2O [water]: CHEBI:15377; formula H2O, charge 0; SMILES O
- 2 x oxidized [adrenodoxin]: GENERIC:9999; reactive part [2Fe-2S](2+) (CHEBI:33737)
Reaction SMILES (left to right): [H][C@@]12CC[C@]([H])([C@H](C)CCCC(C)(C)O)[C@@]1(C)CCC/C2=C\C=C1\C[C@@H](O)C[C@H](O)C1=C.S1[Fe]S[Fe+]1.S1[Fe]S[Fe+]1.O=O.[H+].[H+]>>[H][C@@]12CC[C@]([H])([C@H](C)C[C@H](O)CC(C)(C)O)[C@@]1(C)CCC/C2=C\C=C1\C[C@@H](O)C[C@H](O)C1=C.S1[Fe+]S[Fe+]1.S1[Fe+]S[Fe+]1.[H]O[H]
Status: approved, chemically balanced.
Gene Ontology function: GO:0062181 1-alpha,25-dihydroxyvitamin D3 23-hydroxylase activity

Enzymes curated in Swiss-Prot (1 proteins, 1 organisms):
- Homo sapiens (Human): CYP24A1, 1,25-dihydroxyvitamin D(3) 24-hydroxylase, mitochondrial (Q07973; physiological direction left-to-right; experimental; PMID:16617161, PMID:24893882)

Literature: PMID:17646648, PMID:16617161, PMID:24893882
